Gene list: BREAKFIELD_PREDICTED_ATH-MIR846
Species: Arabidopsis thaliana
Database: PlantGSEA
Description: Predicted targets of ath-miR846 according to Breakfield et al., Genome Research 2011.

Predicted targets of ath-miR846 according to Breakfield et al., High-resolution experimental and computational profiling of tissue-specific known and novel miRNAs in Arabidopsis, Genome Research, 2011.
Authors: Liming Lai and Xijin Ge
Collection: miRNA

Genes (13):
AT1G52130, AT1G52070, AT5G49850, AT1G57570, AT1G52110, AT1G52060, AT1G52050, AT5G49870, AT3G60730, AT1G33790, AT1G61230, AT2G25980, AT1G08040
